Curated chemical-gene interactions, Comparative Toxicogenomics Database
Organism: Homo sapiens

Interactions in context:
- Pentobarbital inhibits the reaction [SLC2A1 protein results in increased uptake of the compound] (PMID 10590023)
- Pentobarbital promotes the reaction [SLC2A1 gene polymorphism results in decreased uptake of the compound] (PMID 10590023)
- Phenobarbital inhibits the reaction [SLC2A1 protein results in increased uptake of the compound] (PMID 10590023)
- Phenobarbital promotes the reaction [SLC2A1 gene polymorphism results in decreased uptake of the compound] (PMID 10590023)
- SLC2A1 protein mutant form results in decreased transport of the compound (PMID 11603379)
- SLC2A1 protein results in increased uptake of the compound (PMID 10590023)

Compound: 3-O-Methylglucose (MeSH D019325)
